A KEGG ortholog group

## Diseases
  Agnathia-otocephaly complex (H02118)

## Functional classification
  KEGG Orthology (KO) > Brite Hierarchies > Protein families: genetic information processing > Transcription factors
  Transcription factors > Eukaryotic type > Helix-turn-helix > Homeo domain Paired-related

The ortholog described above: paired mesoderm homeobox protein
KEGG ortholog K09329
Symbol: PRRX, PMX

## Genes in model organisms
  Homo sapiens (human): PRRX2, PRRX1
  Mus musculus (house mouse): Prrx1, Prrx2
  Rattus norvegicus (rat): Prrx2, Prrx1
  Danio rerio (zebrafish): prrx1b, prrx1a

## References
  Balic A et al. Prx1 and Prx2 cooperatively regulate the morphogenesis of the medial region of the mandibular process. Dev Dyn 238:2599-613 (2009) PMID:19777594
  Stelnicki EJ et al. Modulation of the human homeobox genes PRX-2 and HOXB13 in scarless fetal wounds. J Invest Dermatol 111:57-63 (1998) PMID:9665387
